Organism: Homo sapiens
Source: DisGeNet, disease

Members (3):
- DST, KRT14, KRT5

Category: EPIDERMOLYSIS BULLOSA SIMPLEX, AUTOSOMAL RECESSIVE (disorder)